Reaction: NADP+ + (R)-3-Hydroxyhexanoyl-[acp] <-> H+ + NADPH + 3-Oxohexanoyl-[acp] (SABIO-RK)
Pathways: Fatty acid biosynthesis; Fatty acid metabolism; Metabolic pathways
KEGG Reaction: R04953